Text mining of the figure suggests these Homo sapiens genes: HSPA4, IL6, IL4, HSPD1, TNF, IL10, NFKB1, CFTR, IKBKE, IKBKG, TRAF2, IFNG, TRAF6, PDIA3, TRA, STAT3

Caption: CFTR-interacting HSP70 chaperones regulate cytokine expression. Literature-based HSP70 system protein-regulated expression of cytokine connectivity map was created using Pathway Architect software by customizing software tools for regulatory pathway specific for cytokine regulation. Blue squares, protein-protein interactions; purple squares, protein expression; green squares, regulation with positive/negative signs; green triangles, transport mechanism of cytokines; red ovals, specific set of HSP70 system proteins modulated by 4-PBA; blue ovals, multiple cytokines; and yellow ovals, receptor-associated factors regulated by 4-PBA-modulated proteins. The entire map is documented by 88 literature citations. TRAF, TNF receptor-associated factor; IKB, inhibitor of κ light polypeptide gene enhancer in B cells; NFKB, nuclear factor of κ light polypeptide gene enhancer in B cells; IFNG, interferon γ; STAT3, signal transducer and activator of transcription 3).
Paper: Chemical Rescue of ΔF508-CFTR Mimics Genetic Repair in Cystic Fibrosis Bronchial Epithelial Cells. Om V. Singh, et al. Mol Cell Proteomics. 2008 Jun;7(6):1099-1110. PMC2424193, F ig . 6
Pathway figure: Chemical Rescue of ΔF508-CFTR Mimics Genetic Repair in Cystic Fibrosis Bronchial Epithelial Cells
